Candidate Homo sapiens genes, from OCR of the figure and alias matching: AKT2, IRS1, G0S2, STAT3, PNPLA3, FOXO1, IL6, CS, LPA, DGAT2, EBP, TLR4, ELF2, XBP1, CD36, CD2

Caption: Insulin activates the insulin receptor tyrosine kinase which subsequently tyrosine phosphorylates IRS1 and 2. Through a set of intermediary steps, this leads to activation of Akt2. Akt2 can promote glycogen synthesis (not shown), suppress gluconeogenesis and activate de novo lipogenesis (DNL). This central signaling pathway is connected to multiple other cellular pathways that are designated by numbers 1–3. 1) The green shaded areas represent mechanisms for lipid induced insulin resistance, notably diacylglycerol mediated activation of PKCε and subsequent impairment of insulin signaling, as well as ceramide mediated increases in PP2A and increased sequestration of Akt2 by PKCζ. Impaired Akt2 activation limits the inactivation of FOXO1 and allows for increased expression of key gluconeogenesis enzymes. Impaired Akt2 activity also decreases insulin mediated glycogen synthesis (not depicted). 2) The yellow areas depict several intracellular inflammatory pathways, notably the activation of IKK, which may impact ceramide synthesis and the activation of JNK1, which may impair lipogenesis. 3) The pink area depicts that activation of the UPR that can lead to increased lipogenesis, via XBP1s and also increased gluconeogenesis via C/EBP. The ER membranes also contain key lipogenic enzymes and give rise to lipid droplets. Proteins that regulate the release from these droplets (e.g. ATGL and PNPLA3) may modulate the concentration of key lipid intermediates in discrete cell compartments.
Paper: Integrating Mechanisms for Insulin Resistance: Common Threads and Missing Links. Varman T. Samuel, et al. Cell. ;148(5):852-871. PMC3294420, F3
Pathway figure: Integrating Mechanisms for Insulin Resistance: Common Threads and Missing Links
